Caption: Functional study of rs9340803. (A) Relative luciferase activity assay performed with 293T cell line (repeated four times). Firefly luciferase expression was normalized using activity of renilla luciferase. Ratio of the normalized firefly luciferase expression to that of control was used to represent relative luciferase activity. Data represented the mean+s.d. (B) Postulated pathway diagram of estradiol-ER-cholesterol-Aβ formation cycle. Cholesterol-originated estrogen binds to ERα and regulates key enzymes in the cholesterol metabolism. Decreased ESR1 expression caused by rs9340803 A to G variation may disrupt the balance of adequate cholesterol content in the cytoplasm and on the cytomembrane of neuron as a result of decreased ERα activity on those key enzymes, promoting more Aβ production. Red line indicates the direct effect of estrogen ligand and Erα through BACE and black line refers to indirect effect by rugulation of cholesterol content. DHEA: dehydroepiandrosterone; StAR: steroidogenic acute regulatory protein; TSPO: translocator protein; ARO: aromatase.
Paper: The etiological effect of a new low-frequency ESR1 variant on Mild Cognitive Impairment and Alzheimer’s Disease: a population-based study. Xiaoling Li, et al. Aging (Albany NY). 2018 Sep;10(9):2316-2337. PMC6188501, F3
Pathway figure: Functional study of rs9340803
